A glycan

## Properties
  Mass: 1563.4 (Cer)
  Composition: (Gal)2 (Glc)1 (GlcNAc)1 (Neu5Ac)3 (Cer)1

Name of this glycan: GT1b
KEGG glycan G04091
Also called: (Gal)2 (Glc)1 (GlcNAc)1 (Neu5Ac)3 (Cer)1

## Cross-references
  CCSD
  GlyTouCan: G45491TQ
  JCGGDB: JCGG-STR024643
